nickel chloride
Gallus gallus, Comparative Toxicogenomics Database, MeSH C022838

Nickel chloride results in decreased expression of mRNA:
- CAT, GPX1, GSR, GSTA, SOD1, SOD2 (PMID 25253428)
- BCL2 (PMID 24184595)

Nickel chloride results in increased expression of mRNA:
- BAK1, CASP9 (PMID 26585591)
- BAX, CASP3 (PMID 24184595)
- NOS2 (PMID 25253428)

Nickel chloride results in decreased expression of protein:
- CAT, GSR, SOD1, SOD2 (PMID 25253428)
- BCL2 (PMID 24184595)

Nickel chloride results in increased expression of protein:
- BAX, CASP3 (PMID 24184595)
- NOS2 (PMID 25253428)

Nickel chloride results in decreased expression of:
- EGF, IGF1 (PMID 23955483)

Nickel chloride results in decreased activity of protein:
- CAT (PMID 24184595)

Effects on cell and tissue processes:
- nickel chloride results in increased apoptotic process, in Intestine, Small, Ileum (PMID 26585591)
- nickel chloride results in increased apoptotic process, in Intestine, Small, Jejunum (PMID 26585591)
- nickel chloride results in increased apoptotic process, in Intestine, Small, Duodenum (PMID 26585591)
- nickel chloride results in increased cell migration, in Ileum, Lymphocytes (PMID 26585591)
- nickel chloride results in increased membrane lipid catabolic process, in Kidney (PMID 25253428)
- nickel chloride affects mucosal immune response, in Cecum, Lymphoid Tissue (PMID 24184595)
- nickel chloride affects negative regulation of catalase activity, in Cecum, Lymphoid Tissue (PMID 24184595)
- nickel chloride affects negative regulation of superoxide dismutase activity, in Cecum, Lymphoid Tissue (PMID 24184595)
- nickel chloride affects positive regulation of apoptotic process, in Cecum, Lymphoid Tissue, Lymphocytes (PMID 24184595)
- nickel chloride results in decreased positive regulation of reactive oxygen species metabolic process, in Kidney (PMID 25253428)
- nickel chloride affects response to oxidative stress, in Cecum, Lymphoid Tissue (PMID 24184595)
